Reaction: 1,2-Diacyl-sn-glycerol(14:0/20:5(5Z,8Z,11Z,14Z,17Z)) (MNXM1091508) + Phosphatidylethanolamine(18:2(9Z,12Z)/16:1(9Z)) (MNXM1093890) = 1-18:2(9Z,12Z)-2-lysophosphatidylethanolamine (MNXM1091656) + Triacylglycerol (14:0/20:5(5Z,8Z,11Z,14Z,17Z)/16:1(9Z)) (MNXM1094164)
Not balanced or not checked.
Compounds:
- 1,2-Diacyl-sn-glycerol(14:0/20:5(5Z,8Z,11Z,14Z,17Z)) (MNXM1091508; biggM:12dgr140205n3)
- Phosphatidylethanolamine(18:2(9Z,12Z)/16:1(9Z)) (MNXM1093890; biggM:pe182n61619Z)
- 1-18:2(9Z,12Z)-2-lysophosphatidylethanolamine (MNXM1091656; biggM:1agpe182)
- Triacylglycerol (14:0/20:5(5Z,8Z,11Z,14Z,17Z)/16:1(9Z)) (MNXM1094164; biggM:tag140205n31619Z)

The same reaction in each source database:
- BiGG: 1-18:2(9Z,12Z)-2-lysophosphatidylethanolamine + Triacylglycerol (14:0/20:5(5Z,8Z,11Z,14Z,17Z)/16:1(9Z)) = 1,2-Diacyl-sn-glycerol(14:0/20:5(5Z,8Z,11Z,14Z,17Z)) + Phosphatidylethanolamine(18:2(9Z,12Z)/16:1(9Z))

Names: Phospholipid: diacylglycerol acyltransferase (14:0/20:5(5Z,8Z,11Z,14Z,17Z)/16:1(9Z))

Source identifiers: BiGG PLDAGAT_MYRS_EPA_HDE_PE_16_c
MetaNetX MNXR161674
